Organism: Homo sapiens

Regulation collected from pathway and interaction resources:
- MEN1 (Menin) inhibits (majority of sources) or activates [this gene product] [DIP, ELM, HINT, HPRD, IntAct, Lit-BM-17, SPIKE; PMID 12509449, 22327296, 10500243, 9989505, 12226747, 16651450, 16997566]
- MAPK8 (Mitogen-activated protein kinase 8) activates [this gene product] [CancerCellMap, ELM, HINT, HPRD, KEGG, PhosphoPoint, PhosphoSite, SIGNOR, SPIKE, Wang, iPTMnet, phosphoELM; PMID 14676207, 26538579, 12052834, 22327296, 16007120]
- MAPK1 (Mitogen-activated protein kinase 1) activates [this gene product] [CancerCellMap, HPRD, NetworKIN, PhosphoPoint, SIGNOR, Wang, iPTMnet; PMID 14676207, 17570479, 22327296]
- DDIT3 (DNA damage-inducible transcript 3 protein) activates [this gene product] [HPRD, Lit-BM-17, SPIKE; PMID 10523647, 11426938]
- DDIT3 (DDIT3 upstream open reading frame protein) activates [this gene product] [HPRD, Lit-BM-17, SPIKE; PMID 10523647, 11426938]
- MAPK3 (Mitogen-activated protein kinase 3) activates [this gene product] [CancerCellMap, HPRD, PhosphoPoint, SIGNOR, SPIKE, Wang, iPTMnet; PMID 14676207, 22327296]
- BCL6 (B-cell lymphoma 6 protein) inhibits [this gene product] [HPRD, Wang; PMID 12165517]
- BLVRA (Biliverdin reductase A) activates [this gene product] [SPIKE; PMID 15870194]
- MAPK10 (Mitogen-activated protein kinase 10) activates [this gene product] [DIP, Wang; PMID 22327296]
- MAPK9 (Mitogen-activated protein kinase 9) activates [this gene product] [HPRD, PhosphoPoint, Wang; PMID 8945519]
- Signalling regulators without a cited paper, each inhibits [this gene product]: PLEKHO1 [Wang]
- [this gene product] ([this gene product]) induces transcription of [this gene product] [ENCODE-proximal, ExTRI, FANTOM4, GOA, DoRothEA confidence D; PMID 10347197, 10523647, 12198703, 21640331, 22174410, 8922393, 9602173, 9739985]
- FOS (Protein c-Fos) represses transcription of [this gene product] [ExTRI, NTNU.Curated, PAZAR, DoRothEA confidence D; PMID 9602173]
- HIF1A (Hypoxia-inducible factor 1-alpha) regulates transcription of [this gene product] [HOCOMOCO, PAZAR, DoRothEA confidence C; PMID 21447827]
- MEN1 (Menin) represses transcription of [this gene product] [TRRUST; PMID 22327296]
- RBMX (RNA-binding motif protein, X chromosome) represses transcription of [this gene product] [TRRUST; PMID 16707624]
- ZIC1 (Zinc finger protein ZIC 1) induces transcription of [this gene product] [TRRUST, DoRothEA confidence D; PMID 20713527]
- hsa-miR-663a targets the mRNA of [this gene product] [miRTarBase; PMID 20622002, 27184257]
- Phosphorylation at Ser100 by MAPK1 [SIGNOR; PMID 22327296]; MAPK8 [HPRD, PhosphoSite, SIGNOR, phosphoELM; PMID 22327296]; MAPK3 [SIGNOR; PMID 22327296]
- Binding partners, no direction known: ATF2 [HINT, IntAct, Wang; PMID 20102225, 33961781]; ATF3 [HINT, HPRD; PMID 20102225, 30833792, 8152431]; BATF [HINT, HPRD; PMID 20102225, 8570175]; BATF3 [HINT, IntAct; PMID 20102225, 33961781]; BRCA1 [HPRD, Lit-BM-17, SPIKE; PMID 12080089, 16713569]; COP1 [DOMINO, HINT, HPRD, LMPID, Lit-BM-17, SPIKE; PMID 12615916, 23289756]; COPS5 [HPRD, SPIKE; PMID 8837781, 16713569]; FOS [CancerCellMap, Cui2007, HINT, HPRD, IntAct, Lit-BM-17, NetPath, SPIKE, Wang; PMID 12193410, 20102225, 20195357, 24029232, 26496610, 33961781, 15867431, 11431474, 25609649, 26186194]; FOSB [CancerCellMap, Cui2007, HINT, HPRD, NetPath, SPIKE, Wang; PMID 10942775, 28981703, 33961781, 36039764]; FOSL2 [HINT, HPRD, IntAct; PMID 20102225, 26496610, 33961781, 10713367, 12052862]; JDP2 [HPRD, InnateDB; PMID 9154808, 18671972]; JUN [Cui2007, Wang]; [this gene product] [HINT, NetPath; PMID 28981703, 10942775, 12193410]; SMAD3 [HPRD, NetPath, SPIKE, Wang; PMID 10220381, 10942775]; SMAD4 [CancerCellMap, HPRD, NetPath, SPIKE, Wang; PMID 10220381, 10942775]; TBP [HPRD, SPIKE; PMID 7848298, 16713569]

Intercellular roles and location: extracellular, intracellular
NetPath pathways: Corticotropin-releasing hormone (CRH); Epidermal growth factor receptor (EGFR); Oncostatin-M (OSM); Transforming growth factor beta (TGF-beta) receptor

Target: JUND
Identifier: P17535
Protein name: Transcription factor JunD